Data on one enzyme class from the literature (BRENDA) (part 2 of 3)
Reaction: ATP + XMP + NH3 = AMP + diphosphate + GMP

Inhibitors (-) (continued):
- p-chloromercuribenzoate; Mus musculus, Escherichia coli, Pigeon [Spector 1978, Spector 1975b, Patel 1977, Lagerkvist 1958]
- phosphate; Plasmodium falciparum [Bhat 2007]
- Psicofuranine; Plasmodium falciparum [McConkey 2000]
- Psicofuranine (0.5 mM, 25% inhibition); Plasmodium falciparum [Bhat 2007]
- tubercidin; Escherichia coli [Spector 1975a]
- XMP (substrate inhibition above 0.2 mM); Escherichia coli [Oliver 2013]
- zeatin ribonucleoside; Escherichia coli [Spector 1975a]

Ki:
- 0.000092 mM for N2-hydroxyguanosine 5'-monophosphate (competitive vs XMP); Escherichia coli [Deras 1999]
- 0.00041 mM for (alpha-S,5S)-alpha-amino-3-chloro-4,5-dihydro-5-isoxazoleacetic acid; Escherichia coli [Chittur 2001]
- 0.0052 mM for 6-diazo-5-oxo-L-norleucine; Escherichia coli [Chittur 2001]
- 0.0364 mM for diphosphate (37°C, pH 8.5, with ATP as variable substrate); Plasmodium falciparum [Bhat 2007]
- 0.0364 mM for diphosphate (substrate ATP, pH 8.5, 37°C); Plasmodium falciparum [Bhat 2007]
- 0.038 mM for GMP (37°C, pH 8.5, with XMP as variable substrate); Plasmodium falciparum [Bhat 2007]
- 0.038 mM for GMP (substrate XMP, pH 8.5, 37°C); Plasmodium falciparum [Bhat 2007]
- 0.179 mM for GMP (37°C, pH 8.5, with ATP as variable substrate); Plasmodium falciparum [Bhat 2007]
- 0.179 mM for GMP (substrate ATP, pH 8.5, 37°C); Plasmodium falciparum [Bhat 2007]
- 0.21 mM for adenosine 5'-(beta,gamma-imido)triphosphate (substrate ATP, pH 8.5, 37°C); Plasmodium falciparum [Bhat 2007]
- 0.21 mM for AMP-PNP (37°C, pH 8.5, with ATP as variable substrate); Plasmodium falciparum [Bhat 2007]
- 0.33 mM for GMP; Escherichia coli [Deras 1999]
- 0.39 mM for GMP (37°C, pH 8.5, with glutamine as variable substrate); Plasmodium falciparum [Bhat 2007]
- 0.39 mM for GMP (substrate L-Gln, pH 8.5, 37°C); Plasmodium falciparum [Bhat 2007]
- 0.4 mM for 8-aza-GMP; Escherichia coli [Deras 1999]
- 0.443 mM for diphosphate (37°C, pH 8.5, with XMP as variable substrate); Plasmodium falciparum [Bhat 2007]
- 0.443 mM for diphosphate (substrate XMP, pH 8.5, 37°C); Plasmodium falciparum [Bhat 2007]
- 0.611 mM for adenosine 5'-(beta,gamma-imido)triphosphate (substrate XMP, pH 8.5, 37°C); Plasmodium falciparum [Bhat 2007]
- 0.611 mM for AMP-PNP (37°C, pH 8.5, with XMP as variable substrate); Plasmodium falciparum [Bhat 2007]
- 0.64 mM for (5R)-acivicin; Escherichia coli [Chittur 2001]
- 0.74 mM for oxanosine; Escherichia coli [Deras 1999]
- 0.933 mM for diphosphate (substrate L-Gln, pH 8.5, 37°C); Plasmodium falciparum [Bhat 2007]
- 21 mM for ATP (at 40°C in 50 mM Tris pH 7.5); Mycobacterium tuberculosis [Franco 2012]
- 3 mM for 6-Thio-GMP; Escherichia coli [Deras 1999]
- 933 mM for diphosphate (37°C, pH 8.5, with glutamine as variable substrate); Plasmodium falciparum [Bhat 2007]

IC50:
- 0.5 mM for guanosine (37°C, pH 8.5); Plasmodium falciparum [Bhat 2007]
- 2.7 mM for phosphate (37°C, pH 8.5); Plasmodium falciparum [Bhat 2007]

KM:
- binding dynamics at ecdysone target loci, overview; Drosophila melanogaster [van der Knaap 2010]
- 0.0036 mM for XMP; Mus musculus [Spector 1978, Spector 1975b]
- 0.0044 mM for XMP; Rattus norvegicus [Boritzki 1981]
- 0.0046 mM for XMP; Rattus norvegicus [Hirai 1987]
- 0.007 mM for XMP (mutant H186A/E383A, overall reaction, pH 8.5, 37°C); Escherichia coli [Oliver 2014]
- 0.008 mM for XMP (mutant H186E/E383H, overall reaction, pH 8.5, 37°C); Escherichia coli [Oliver 2014]
- 0.0112 mM for GMP; Rattus norvegicus [Boritzki 1981]
- 0.0168 mM for XMP (37°C, pH 8.5); Plasmodium falciparum [Bhat 2007]
- 0.0168 mM for XMP (pH 8.5, 37°C); Plasmodium falciparum [Bhat 2007]
- 0.022 mM for XMP (mutant E383A, overall reaction, pH 8.5, 37°C); Escherichia coli [Oliver 2014]
- 0.027 mM for ATP (at 40°C in 50 mM Tris pH 7.5); Mycobacterium tuberculosis [Franco 2012]
- 0.029 mM for XMP; Escherichia coli [Sakamoto 1978]
- 0.0356 mM for XMP (native enzyme); Homo sapiens [Lou 1995]
- 0.041 mM for XMP (40°C, pH 8.0, NF-ATPP/DD); Escherichia coli [Abbott 2006]
- 0.043 mM for XMP (recombinant enzyme); Homo sapiens [Lou 1995]
- 0.043 mM for XMP (wild-type, release of NH3, pH 8.5, 37°C); Escherichia coli [Oliver 2014]
- 0.045 mM for XMP (mutant H186A, overall reaction, pH 8.5, 37°C); Escherichia coli [Oliver 2014]
- 0.05 mM for 8-azaXMP; Mus musculus [Spector 1975b]
- 0.05 mM for XMP (mutant H186A, release of NH3, pH 8.5, 37°C); Escherichia coli [Oliver 2014]
- 0.05 mM for XMP (mutant H186E/E383H, release of NH3, pH 8.5, 37°C); Escherichia coli [Oliver 2014]
- 0.053 mM for XMP (wild-type, overall reaction, pH 8.5, 37°C); Escherichia coli [Oliver 2014]
- 0.056 mM for XMP (mutant E383A, release of NH3, pH 8.5, 37°C); Escherichia coli [Oliver 2014]
- 0.058 mM for XMP; Escherichia coli [Spector 1974]
- 0.074 mM for XMP (mutant H186A/E383A, release of NH3, pH 8.5, 37°C); Escherichia coli [Oliver 2014]
- 0.09 mM for NH3 (40°C, pH 8.0, His-ATPP/DD); Escherichia coli [Abbott 2006]
- 0.096 mM for XMP (40°C, pH 8.0, His-ATPP/DD); Escherichia coli [Abbott 2006]
- 0.103 mM for NH3 (40°C, pH 8.0, wild-type enzyme); Escherichia coli [Abbott 2006]
- 0.104 mM for ATP (40°C, pH 8.0, wild-type enzyme); Escherichia coli [Abbott 2006]
- 0.11 mM for MgATP2-; Rattus norvegicus [Boritzki 1981]
- 0.12 mM for ATP; Rattus norvegicus [Hirai 1987]
- 0.125 mM for 2-dXMP; Mus musculus [Spector 1975b]
- 0.127 mM for NH3 (40°C, pH 8.0, NF-ATPP/DD); Escherichia coli [Abbott 2006]
- 0.131 mM for ATP (native enzyme); Homo sapiens [Lou 1995]
- 0.132 mM for ATP; Homo sapiens [Nakamura 1995a]
- 0.132 mM for NH3 (pH 7.4, 25°C); Plasmodium falciparum [Bhat 2011a]
- 0.161 mM for ATP (recombinant enzyme); Homo sapiens [Lou 1995]
- 0.166 mM for XMP (40°C, pH 8.0, wild-type enzyme); Escherichia coli [Abbott 2006]
- 0.181 mM for ATP (40°C, pH 8.0, NF-ATPP/DD); Escherichia coli [Abbott 2006]
- 0.2 mM for ATP (40°C, pH 8.0, His-ATPP/DD); Escherichia coli [Abbott 2006]
- 0.21 mM for Gln; Rattus norvegicus [Boritzki 1981]
- 0.26 mM for ATP (37°C, pH 8.5); Plasmodium falciparum [Bhat 2007]
- 0.26 mM for ATP (pH 8.5, 37°C); Plasmodium falciparum [Bhat 2007]
- 0.28 mM for ATP; Mus musculus [Spector 1978, Spector 1975b]
- 0.3 mM for Gln; Rattus norvegicus [Hirai 1987]
- 0.35 mM for 8-azaXMP; Escherichia coli [Spector 1974]
- 0.405 mM for Gln (native enzyme); Homo sapiens [Lou 1995]
- 0.406 mM for Gln; Homo sapiens [Nakamura 1995a]
- 0.42 mM for 6-thioXMP; Escherichia coli [Spector 1974]
- 0.44 mM for Gln (recombinant enzyme); Homo sapiens [Lou 1995]
- 0.472 mM for L-Gln (pH 8.5, 37°C); Plasmodium falciparum [Bhat 2007]
- 0.472 mM for L-glutamine (37°C, pH 8.5); Plasmodium falciparum [Bhat 2007]
- 0.53 mM for ATP; Escherichia coli [Sakamoto 1978]
- 0.68 mM for Gln; Mus musculus [Spector 1978, Spector 1975b]
- 1 mM for NH4+ (Gln); Escherichia coli [Sakamoto 1978, Patel 1975]
- 1.24 mM for L-glutamine (at 40°C in 50 mM Tris pH 7.5); Mycobacterium tuberculosis [Franco 2012]
- 1.6 mM for L-glutamine (wild-type, pH 8.5, 37°C); Escherichia coli [Oliver 2014]
- 2 mM for 1-ribosyl-4,6-dihydroxypyrazolo[3,4-d]-pyrimidine 5-phosphate; Escherichia coli [Spector 1974]
- 3.2 mM for L-glutamine (mutant E383A, pH 8.5, 37°C); Escherichia coli [Oliver 2014]
- 36 mM for NH4+; Mus musculus [Spector 1978, Spector 1975b]
- 5.1 mM for NH4+; Homo sapiens [Nakamura 1995a]
- 5.4 mM for NH4+ (37°C, pH 8.5); Plasmodium falciparum [Bhat 2007]
- 67 mM for L-glutamine (mutant H186E/E383H, pH 8.5, 37°C); Escherichia coli [Oliver 2014]
- 80 mM for L-glutamine (mutant H186A, pH 8.5, 37°C); Escherichia coli [Oliver 2014]
- 99 mM for L-glutamine (mutant H186A/E383A, pH 8.5, 37°C); Escherichia coli [Oliver 2014]

kcat:
- 0.081 s-1 for XMP (mutant H186E/E383H, overall reaction, pH 8.5, 37°C); Escherichia coli [Oliver 2014]
- 0.085 s-1 for XMP (mutant H186A/E383A, overall reaction, pH 8.5, 37°C); Escherichia coli [Oliver 2014]
- 0.43 s-1 for ATP (37°C, pH 8.5); Plasmodium falciparum [Bhat 2007]
- 0.43 s-1 for L-glutamine (37°C, pH 8.5); Plasmodium falciparum [Bhat 2007]
- 0.43 s-1 for XMP (37°C, pH 8.5); Plasmodium falciparum [Bhat 2007]
- 0.43 s-1 for XMP (pH 8.5, 37°C); Plasmodium falciparum [Bhat 2007]
- 0.66 s-1 for L-Gln (pH 7.4, 25°C); Plasmodium falciparum [Bhat 2011a]
- 0.933 s-1 for NH3 (pH 7.4, 25°C); Plasmodium falciparum [Bhat 2011a]
- 13.3 s-1 for XMP (wild-type, release of NH3, pH 8.5, 37°C); Escherichia coli [Oliver 2014]
- 13.7 s-1 for L-glutamine (wild-type, pH 8.5, 37°C); Escherichia coli [Oliver 2014]
- 14 s-1 for XMP (mutant H186A, overall reaction, pH 8.5, 37°C); Escherichia coli [Oliver 2014]
- 15.6 s-1 for XMP (mutant H186A, release of NH3, pH 8.5, 37°C); Escherichia coli [Oliver 2014]
- 16 s-1 for L-glutamine (mutant H186A, pH 8.5, 37°C); Escherichia coli [Oliver 2014]
- 2.3 s-1 for XMP (at 40°C in 50 mM Tris pH 7.5); Mycobacterium tuberculosis [Franco 2012]
- 2.39 s-1 for ATP (at 40°C in 50 mM Tris pH 7.5); Mycobacterium tuberculosis [Franco 2012]
- 23 s-1 for XMP (wild-type, overall reaction, pH 8.5, 37°C); Escherichia coli [Oliver 2014]
- 3.05 s-1 for L-glutamine (at 40°C in 50 mM Tris pH 7.5); Mycobacterium tuberculosis [Franco 2012]
- 3.2 s-1 for L-glutamine (mutant E383A, pH 8.5, 37°C); Escherichia coli [Oliver 2014]
- 3.2 s-1 for XMP (mutant E383A, overall reaction, pH 8.5, 37°C); Escherichia coli [Oliver 2014]
- 4.7 s-1 for L-glutamine (mutant H186E/E383H, pH 8.5, 37°C); Escherichia coli [Oliver 2014]
- 4.8 s-1 for L-glutamine (mutant H186A/E383A, pH 8.5, 37°C); Escherichia coli [Oliver 2014]
- 6.1 s-1 for XMP (mutant H186E/E383H, release of NH3, pH 8.5, 37°C); Escherichia coli [Oliver 2014]
- 7 s-1 for XMP (mutant E383A, release of NH3, pH 8.5, 37°C); Escherichia coli [Oliver 2014]
- 9 s-1 for XMP (mutant H186A/E383A, release of NH3, pH 8.5, 37°C); Escherichia coli [Oliver 2014]

kcat/KM:
- 0.049 mM-1 s-1 for L-glutamine (mutant H186A/E383A, pH 8.5, 37°C); Escherichia coli [Oliver 2014]
- 0.07 mM-1 s-1 for L-glutamine (mutant H186E/E383H, pH 8.5, 37°C); Escherichia coli [Oliver 2014]
- 0.21 mM-1 s-1 for L-glutamine (mutant H186A, pH 8.5, 37°C); Escherichia coli [Oliver 2014]
- 1 mM-1 s-1 for L-glutamine (mutant E383A, pH 8.5, 37°C); Escherichia coli [Oliver 2014]
- 100 mM-1 s-1 for XMP (mutant H186E/E383H, overall reaction, pH 8.5, 37°C); Escherichia coli [Oliver 2014]
- 110 mM-1 s-1 for XMP (mutant H186A/E383A, overall reaction, pH 8.5, 37°C); Escherichia coli [Oliver 2014]
- 120 mM-1 s-1 for XMP (mutant E383A, release of NH3, pH 8.5, 37°C); Escherichia coli [Oliver 2014]
- 120 mM-1 s-1 for XMP (mutant H186A/E383A, release of NH3, pH 8.5, 37°C); Escherichia coli [Oliver 2014]
- 120 mM-1 s-1 for XMP (mutant H186E/E383H, release of NH3, pH 8.5, 37°C); Escherichia coli [Oliver 2014]
- 140 mM-1 s-1 for XMP (mutant E383A, overall reaction, pH 8.5, 37°C); Escherichia coli [Oliver 2014]
- 310 mM-1 s-1 for XMP (mutant H186A, overall reaction, pH 8.5, 37°C); Escherichia coli [Oliver 2014]
- 310 mM-1 s-1 for XMP (mutant H186A, release of NH3, pH 8.5, 37°C); Escherichia coli [Oliver 2014]
- 310 mM-1 s-1 for XMP (wild-type, release of NH3, pH 8.5, 37°C); Escherichia coli [Oliver 2014]
- 430 mM-1 s-1 for XMP (wild-type, overall reaction, pH 8.5, 37°C); Escherichia coli [Oliver 2014]
- 8 mM-1 s-1 for L-glutamine (wild-type, pH 8.5, 37°C); Escherichia coli [Oliver 2014]

Specific activity:
- 0.0428 µmol/min/mg; Mus musculus [Spector 1978, Spector 1975b]
- 0.22 µmol/min/mg; Rattus norvegicus [Hirai 1987]
- 2.8 µmol/min/mg; Homo sapiens [Hirst 1994]
- 3.74 µmol/min/mg; Homo sapiens [Lou 1995]
- 7.1 µmol/min/mg; Escherichia coli [Zalkin 1985]
- 9.09 µmol/min/mg; Escherichia coli [Sakamoto 1978]

Function:
- malfunction (GMPS/USP7 complex mutants display severe misregulation of ecdysone target genes); Drosophila melanogaster [van der Knaap 2010]
- malfunction (cgsA mutants exhibit a hyperadhesive phenotype in vitro and overexpress gumJ, hxfA, hxfB, xadA, and fimA, which promote attachment of cells to surfaces and biofilm formation. The mutants are greatly reduced in virulence to grape albeit still transmissible by insect vectors, although at a reduced level compared with transmission rates of the wild-type strain, despite the fact that similar numbers of cells of the cgsA mutant are acquired by the insects from infected plants. High levels of EPS are measured in cgsA mutants compared with wild-type strains. Scanning electron microscopy analysis reveal a thicker amorphous layer surrounding the mutants. Overexpression of cgsA in a cgsA-complement mutant conferred the opposite phenotypes in vitro); Xylella fastidiosa [Chatterjee 2010]
- metabolism (GMPS catalyzes the final step of the de novo synthetic pathway of purine nucleotides); Pyrococcus horikoshii [Maruoka 2010]
- metabolism (key enzyme in the purine salvage pathways); Borreliella burgdorferi [Jewett 2009]
- physiological function (GMP synthetase binds ubiquitin-specific protease USP7 and is required for its ability to deubiquitylate histone H2B. Strong cooperation between GMPS and USP7, which is counteracted by the histone H2B ubiquitin ligase BRE1. Loss of either GMPS or USP7 leads to increased levels of histone H2Bub in mutant animals. GMPS/USP7 binds ecdysone-regulated loci and mutants display severe misregulation of ecdysone target genes. Ecdysone receptor EcR interacts biochemically and genetically with GMPS/USP7. Analyses suggest that GMPS/USP7 acts as a transcriptional corepressor); Drosophila melanogaster [van der Knaap 2010]
- physiological function (GMPS is required for its ability to deubiquitylate histone H2B. A key enzyme in the guanine nucleotide biosynthesis pathway is involved in nuclear receptor target silencing suggests that GMPS might provide a relay between metabolic state and developmental gene switching); Drosophila melanogaster [van der Knaap 2010]
- physiological function (the enzymatic activities encoded by the guaAB operon are essential for Borrelia burgdorferi mouse infectivity and provide a growth advantage to spirochetes in the tick, GuaA protein is expressed during infection of mammalian hosts and is critical for the survival of Borrelia burgdorferi in the infection cycle, overview); Borreliella burgdorferi [Jewett 2009]

Localisation:
- cytosol; Rattus norvegicus [Boritzki 1981]
- cytosol (Yoshida sarcoma ascites cells); Rattus norvegicus [Hirai 1987]
- nucleus; Drosophila sp. (in: flies), Drosophila melanogaster [van der Knaap 2005, van der Knaap 2010]

Source tissue:
- A3 cell (A3.01); Homo sapiens [Hirst 1994]
- adipose tissue; Rattus norvegicus [Hirai 1987]
- bone marrow; Rattus norvegicus [Boritzki 1981]
- brain; Rattus norvegicus [Hirai 1987, Boritzki 1981]
- Ehrlich ascites carcinoma cell; Mus musculus [Spector 1978, Spector 1976, Spector 1975b, Kameyama 1988]
- embryo; Drosophila sp. (in: flies) [van der Knaap 2005]
- heart; Rattus norvegicus [Hirai 1987, Boritzki 1981]
- hepatoma cell line; Rattus norvegicus [Boritzki 1981]
- intestine; Rattus norvegicus [Hirai 1987]
- intestine (mucosa); Rattus norvegicus [Boritzki 1981]
- kidney; Rattus norvegicus [Hirai 1987, Boritzki 1981]
- kidney tumor cell; Rattus norvegicus [Boritzki 1981]
- L-5178-Y cell; Mus musculus [Kusumi 1989]
- liver; Rattus norvegicus, Pigeon [Hirai 1987, Lagerkvist 1958, Boritzki 1981]
- lung; Rattus norvegicus [Hirai 1987, Boritzki 1981]
- mononuclear cell; Homo sapiens [Pegram 2000]
- ovary; Rattus norvegicus [Hirai 1987]
- skeletal muscle; Rattus norvegicus [Hirai 1987, Boritzki 1981]
- spleen; Rattus norvegicus [Hirai 1987, Boritzki 1981]
- testis; Rattus norvegicus [Hirai 1987, Boritzki 1981]
- thymus; Rattus norvegicus [Hirai 1987, Boritzki 1981]
- Yoshida ascites sarcoma cell; Rattus norvegicus [Hirai 1987]

Variants:
- construction of disruption mutants, the heterozygote GUA1/gua1 strain is hypersensitive to 6-azauracil, a known inhibitor of the IMP dehydrogenase involved in GMP biosynthesis. In a murine model of systemic candidiasis, the virulence of the heterozygous strain is marginally attenuated, while the homozygous mutant gua1/gua1 strain is completely avirulent; Candida albicans [Jiang 2010]
- 37W (the mutant shows severely reduced specific activity compared to the wild type enzyme); Escherichia coli [Oliver 2013]
- C102A (totally devoid of glutamine-dependent activity. Kinetic constants for NH4Cl, ATP, and XMP obtained for the ammonia-dependent activity are similar to that of the wild-type enzyme); Plasmodium falciparum [Bhat 2011a]
- C95A (mutant defective in glutamine hydrolysis. The phenotype of ectopic coexpression of USP7 witheither S242L or C95A is similar to that resulting from the coexpression of WT GMPS. Ectopic overexpression of only mutation S242L, mutation C95A, or USP7 mutation C250A has no effect on eye development); Drosophila melanogaster [van der Knaap 2010]
- E383A (8fold decrease in glutaminase activity); Escherichia coli [Oliver 2014]
- G388D (reduces the activity of GMP synthase Gua1 in budding yeast and the total G-nucleotide pool, leading to precipitous reductions in the GDP/GTP ratio and ATP level in vivo. G388D strongly reduces the rate of growth, impairs general protein synthesis, and derepresses translation of GCN4 mRNA, encoding a transcriptional activator of diverse amino acid biosynthetic enzymes. Although processing of pre-tRNAi Met and other tRNA precursors, and the aminoacylation of tRNAi Met are also strongly impaired in G388D cells, tRNAi Met-containing complexes with the macromolecular composition of the eIF2tRNAi Met.GTP complex and the multifactor complex required for translation initiation accumulate 10-fold in G388D cells and, to a lesser extent, in wild-type cells treated with 6-azauracil); Saccharomyces cerevisiae [Iglesias-Gato 2011]
- GP-1 (psicofuranine, decoyinine and adenosine strongly inhibit wild type enzyme. Mutant enzyme GP-1 shows decreased inhibition with adenosine and psicofuranine, but inhibition by decoyinine does not vary, complete loss of inhibition in mutant MG-1); Bacillus subtilis [Matsui 1979b]
- H186A (30-50 fold decrease in Km value for glutamine); Escherichia coli [Oliver 2014]
- H186A/E383A (mutant exhibits poor solubility and basal glutaminase activity); Escherichia coli [Oliver 2014]
- H186E/E383H (interchange of the amino acids of the salt bridge, significant decrease in catalytic activity); Escherichia coli [Oliver 2014]
- S242L (mutant defective in ATP hydrolysis. The phenotype of ectopic coexpression of USP7 with either S242L or C95A is similar to that resulting from the coexpression of WT GMPS. Ectopic overexpression of only mutation S242L, mutation C95A, or USP7 mutation C250A has no effect on eye development); Drosophila melanogaster [van der Knaap 2010]
- W37A (the mutant shows slightly reduced specific activity compared to the wild type enzyme); Escherichia coli [Oliver 2013]

Subunits:
- sequence specific assignment and secondary structure of the glutamine amido transferase subunit of the guanosine monophosphate synthetase. The studies provide the starting point for exploring the structural basis of interaction between GATase and ATPPase subunits under solution conditions and to investigate conformational changes during catalysis and cross-talk between subunits regulating ammonia channeling; Methanocaldococcus jannaschii [Ali 2012]
- the glutamine amidotransferase GATase subunit of the two-subunit-type GMPS alone is inactive, and substrates Mg2+, ATP and XMP of subunit ATP diphosphatase ATPPase except for ammonia are required to stabilize the active complex of ATPPase and GATase subunits; Pyrococcus horikoshii [Maruoka 2010]
- x * 58604, calculation from nucleotide sequence; Escherichia coli [Tiedeman 1985]
- x * 65000, SDS-PAGE; Plasmodium falciparum [Bhat 2007]
- x * 76725, calculation from nucleotide sequence; Homo sapiens [Hirst 1994]
- x * 79600, calculation from nucleotide sequence; Dictyostelium discoideum [Van Lookeren Campagne 1991]
- dimer (2 * 60000, SDS-PAGE in presence of 2-mercaptoethanol); Escherichia coli [Lee 1974]
- dimer (2 * 63000, SDS-PAGE, sedimentation equilibrium measurement in 6.0 M guanidine hydrochloride); Escherichia coli [Sakamoto 1978, Sakamoto 1972b]
- dimer (GMPS consists of two functional units that are present as domains or subunits: glutamine amidotransferase, GATase, and 34 kDa ATP pyrophosphatase, ATPPase. Domain structure and interactions, structure-activity relationship of the functional subunits, overview); Pyrococcus horikoshii [Maruoka 2010]
- homodimer (2 * 56000, SDS-PAGE); Mycobacterium tuberculosis [Franco 2012]
- homodimer (2 * 70000, SDS-PAGE); Homo sapiens [Welin 2013]
- monomer (1 * 77360, density gradient centrifugation and subsequent electrospray MS analysis); Homo sapiens [Lou 1995]
- monomer (1 * 78000, SDS-PAGE); Rattus norvegicus [Hirai 1987]

Molecular weight:
- 120000 Da (gel filtration); Escherichia coli [Tesmer 1994]
- 125000 Da (gel filtration); Escherichia coli [Lee 1974]
- 126000 Da (sedimentation equilibrium measurement); Escherichia coli [Zalkin 1985, Sakamoto 1978, Sakamoto 1972b]
- 128000 Da (gel filtration); Escherichia coli [Sakamoto 1978, Sakamoto 1972b]
- 137000 Da (gel filtration); Mycobacterium tuberculosis [Franco 2012]
- 160000 Da (gel filtration); Plasmodium falciparum [Bhat 2007]
- 56000 Da (2 * 56000, SDS-PAGE); Mycobacterium tuberculosis [Franco 2012]
- 58604 Da (x * 58604, calculation from nucleotide sequence); Escherichia coli [Tiedeman 1985]
- 60000 Da (2 * 60000, SDS-PAGE in presence of 2-mercaptoethanol); Escherichia coli [Lee 1974]
- 63000 Da (2 * 63000, SDS-PAGE, sedimentation equilibrium measurement in 6.0 M guanidine hydrochloride); Escherichia coli [Sakamoto 1978, Sakamoto 1972b]
- 65000 Da (x * 65000, SDS-PAGE); Plasmodium falciparum [Bhat 2007]
- 70000 Da (2 * 70000, SDS-PAGE); Homo sapiens [Welin 2013]
- 76725 Da (x * 76725, calculation from nucleotide sequence); Homo sapiens [Hirst 1994]
- 77360 Da (1 * 77360, density gradient centrifugation and subsequent electrospray MS analysis); Homo sapiens [Lou 1995]
- 78000 Da (gel filtration); Rattus norvegicus [Hirai 1987]
- 79600 Da (x * 79600, calculation from nucleotide sequence); Dictyostelium discoideum [Van Lookeren Campagne 1991]
- 83000 Da (gel filtration); Rattus norvegicus [Boritzki 1981]
- 85000 Da (gel filtration); Mus musculus [Spector 1978, Spector 1975b]

pH optimum:
- 7; Pigeon [Lagerkvist 1958]
- 7.4 (glutamine-dependent activity); Plasmodium falciparum [Bhat 2011a]
- 7.5; Mycobacterium tuberculosis [Franco 2012]
- 7.6; Mus musculus [Spector 1978, Spector 1975b]
- 7.6-7.8; Rattus norvegicus [Boritzki 1981]
- 7.8-8; Rattus norvegicus [Hirai 1987]
- 8 (assay at); Pyrococcus horikoshii [Maruoka 2010]
- 8.3 (Gln-dependent activity and NH4+-dependent activity); Escherichia coli [Patel 1975]
- 8.3-8.5; Escherichia coli [Zalkin 1985]
- 9.2 (ammonia-dependent activity); Plasmodium falciparum [Bhat 2011a]

pH range:
- 6.5-9 (more than 50% of maximal activity at pH 6.5 and pH 9.0); Rattus norvegicus [Hirai 1987]
- 7.4-8.6 (more than 80% of maximal activity at pH 7.4 and 8.6); Mus musculus [Spector 1978, Spector 1975b]
- 7.6-7.8; Rattus norvegicus [Boritzki 1981]

Temperature optimum:
- 50 °C (assay at); Pyrococcus horikoshii [Maruoka 2010]

Enzyme: EC 6.3.5.2: GMP synthase (glutamine-hydrolysing).

References:
[Hirai 1987] Hirai, K.; Matsuda, Y.; Nakagawa, H. Purification and characterization of GMP synthetase from Yoshida sarcoma ascites cells (1987), J. Biochem., 102, 893-902.
[Zalkin 1985] Zalkin, H. GMP synthetase (1985), Methods Enzymol., 113, 273-278.
[Tiedeman 1985] Tiedeman, A.A.; Smith, J.M.; Zalkin, H. Nucleotide sequence of the guaA gene encoding GMP synthetase of Escherichia coli K12 (1985), J. Biol. Chem., 260, 8676-8679.
[Spector 1978] Spector, T. GMP synthetase from Ehrlich ascites cells (1978), Methods Enzymol., 51, 219-224.
[Sakamoto 1978] Sakamoto, N. GMP synthetase (Escherichia coli) (1978), Methods Enzymol., 51, 213-218.
[Spector 1976] Spector, T.; Jones, T.E.; Krenitsky, T.A.; Harvey, R.J. Guanosine monophosphate synthetase from Ehrlich ascites cells. Multiple inhibition by pyrophosphate and nucleosides (1976), Biochim. Biophys. Acta, 452, 597-607.
[Spector 1975a] Spector, T.; Beacham III, L.M. Guanosine monophosphate synthetase from Escherichia coli B-96. Inhibition by nucleosides (1975), J. Biol. Chem., 250, 3101-3107.
[Spector 1975b] Spector, T. Studies with GMP synthetase from Ehrlich ascites cells. Purification, properties, and interactions with nucleotide analogs (1975), J. Biol. Chem., 250, 7372-7376.
[Spector 1974] Spector, T.; Miller, R.L.; Fyfe, J.A.; Krenitsky, T.A. GMP synthetase from Escherichia coli B-96. Interactions with substrate analogs (1974), Biochim. Biophys. Acta, 370, 585-591.
[Lee 1974] Lee, B.H.; Hartman, S.C. Preferential utilization of glutamine for amination of xanthosine 5'-phosphate to guanosine 5'-phosphate by purified enzymes from Escherichia coli (1974), Biochem. Biophys. Res. Commun., 60, 918-925.
[Sakamoto 1972b] Sakamoto, N.; Hatfield, G.W.; Moyed, H.S. Physical properties and subunit structure of xanthosine 5'-phosphate aminase (1972), J. Biol. Chem., 247, 5880-5887.
[Hirst 1994] Hirst, M.; Haliday, E.; Nakamura, J.; Lou, L. Human GMP synthetase. Protein purification, cloning, and functional expression of cDNA (1994), J. Biol. Chem., 269, 23830-23837.
[Nakamura 1995a] Nakamura, J.; Lou, L. Biochemical characterization of human GMP synthetase (1995), J. Biol. Chem., 270, 7347-7353.
[Lou 1995] Lou, L.; Nakamura, J.; Tsing, S.; Nguyen, B.; Chow, J.; Straub, K.; Chan, H.; Barnett, J. High-level production from a baculovirus expression system and biochemical characterization of human GMP synthetase (1995), Protein Expr. Purif., 6, 487-495.
[Tesmer 1994] Tesmer, J.J.G.; Stemmler, T.L.; Penner-Hahn, J.E.; Davisson, V.J.; Smith, J.L. Preliminary X-ray analysis of Escherichia coli GMP synthetase: determination of anomalous scattering factors for a cysteinyl mercury derivative (1994), Proteins Struct. Funct. Genet., 18, 394-403.
[Kameyama 1988] Kameyama, T.; Takahashi, A.; Matsumoto, H.; Kurasawa, S.; Hamada, M.; Okami, Y.; Ishizuka, M.; Takeuchi, T. Thrazarine, a new antitumor antibiotic. I. Taxonomy, fermentation, isolation and biological properties (1988), J. Antibiot., 41, 1561-1567.
[Matsui 1979b] Matsui, H.; Sato, K.; Enei, H.; Hirose, Y. Production of guanosine by psicofuranine and decoyinine resistant mutants of Bacillus subtilis (1979), Agric. Biol. Chem., 43, 1739-1744.
[Patel 1977] Patel, N.; Moyed, H.S.; Kane, J.F. Properties of xanthosine 5'-monophosphate-amidotransferase from Escherichia coli (1977), Arch. Biochem. Biophys., 178, 652-661.
[Patel 1975] Patel, N.; Moyed, H.S.; Kane, J.F. Xanthosine-5'-phosphate amidotransferase from Escherichia coli (1975), J. Biol. Chem., 250, 2609-2613.
[Lagerkvist 1958] Lagerkvist, U. Biosynthesis of guanosine 5'-phosphate. II. Amination of xanthosine 5'-phosphate by purified enzyme from pigeon liver (1958), J. Biol. Chem., 233, 143-149.
[Boritzki 1981] Boritzki, T.J.; Jackson, R.C.; Morris, H.P.; Weber, G. Guanosine-5'-phosphate synthetase and guanosine-5'-phosphate kinase in rat hepatomas and kidney tumors (1981), Biochim. Biophys. Acta, 658, 102-110.
[Van Lookeren Campagne 1991] Van Lookeren Campagne, M.M.; Franke, J.; Kessin, R.H. Functional cloning of a Dictyostelium discoideum cDNA encoding GMP synthetase (1991), J. Biol. Chem., 266, 16448-16452.
[Kusumi 1989] Kusumi, T.; Tsuda, M.; Katsunuma, T.; Yamamura, M. Dual inhibitory effect of bredinin (1989), Cell Biochem. Funct., 7, 201-204.
[Deras 1999] Deras, M.L.; Chittur, S.V.; Davisson, V.J. N2-hydroxyguanosine 5'-monophosphate is a time-dependent inhibitor of Escherichia coli guanosine monophosphate synthetase (1999), Biochemistry, 38, 303-310.
[Chittur 2001] Chittur, S.V.; Klem, T.J.; Shafer, C.M.; Davisson, V.J. Mechanism for acivicin inactivation of triad glutamine amidotransferases (2001), Biochemistry, 40, 876-887.
[Pegram 2000] Pegram, L.D.; Megonigal, M.D.; Lange, B.J.; Nowell, P.C.; Rowley, J.D.; Rappaport, E.F.; Felix, C.A. t(1;11) translocation in treatment-related acute myeloid leukemia fuses MLL with the GMPS (guanosine 5' monophosphate synthetase) gene (2000), Blood, 96, 4360-4362.
[McConkey 2000] McConkey, G.A. Plasmodium falciparum: isolation and characterisation of a gene encoding protozoan GMP synthase (2000), Exp. Parasitol., 94, 23-32.
[van der Knaap 2005] van der Knaap, J.A.; Kumar, B.R.; Moshkin, Y.M.; Langenberg, K.; Krijgsveld, J.; Heck, A.J.; Karch, F.; Verrijzer, C.P. GMP synthetase stimulates histone H2B deubiquitylation by the epigenetic silencer USP7 (2005), Mol. Cell, 17, 695-707.
[Bhat 2007] Bhat, J.Y.; Shastri, B.G.; Balaram, H. Kinetic and biochemical characterization of Plasmodium falciparum guanosine 5-monophosphate synthetase (2007), Biochem. J., 409, 263-273.
[Abbott 2006] Abbott, J.L.; Newell, J.M.; Lightcap, C.M.; Olanich, M.E.; Loughlin, D.T.; Weller, M.A.; Lam, G.; Pollack, S.; Patton, W.A. The effects of removing the GAT domain from E. coli GMP synthetase (2006), Protein J., 25, 483-491.
[Jiang 2010] Jiang, L.; Zhao, J.; Guo, R.; Li, J.; Yu, L.; Xu, D. Functional characterization and virulence study of ADE8 and GUA1 genes involved in the de novo purine biosynthesis in Candida albicans (2010), FEMS Yeast Res., 10, 199-208.
[Jewett 2009] Jewett, M.W.; Lawrence, K.A.; Bestor, A.; Byram, R.; Gherardini, F.; Rosa, P.A. GuaA and GuaB are essential for Borrelia burgdorferi survival in the tick-mouse infection cycle (2009), J. Bacteriol., 191, 6231-6241.
[Maruoka 2010] Maruoka, S.; Horita, S.; Lee, W.C.; Nagata, K.; Tanokura, M. Crystal structure of the ATPPase subunit and its substrate-dependent association with the GATase subunit: a novel regulatory mechanism for a two-subunit-type GMP synthetase from Pyrococcus horikoshii OT3 (2010), J. Mol. Biol., 395, 417-429.
[van der Knaap 2010] van der Knaap, J.A.; Kozhevnikova, E.; Langenberg, K.; Moshkin, Y.M.; Verrijzer, C.P. Biosynthetic enzyme GMP synthetase cooperates with ubiquitin-specific protease 7 in transcriptional regulation of ecdysteroid target genes (2010), Mol. Cell. Biol., 30, 736-744.
[Bhat 2011a] Bhat, J.Y.; Venkatachala, R.; Singh, K.; Gupta, K.; Sarma, S.P.; Balaram, H. Ammonia channeling in Plasmodium falciparum GMP synthetase: investigation by NMR spectroscopy and biochemical assays (2011), Biochemistry, 50, 3346-3356.
[Iglesias-Gato 2011] Iglesias-Gato, D.; Martin-Marcos, P.; Santos, M.A.; Hinnebusch, A.G.; Tamame, M. Guanine nucleotide pool imbalance impairs multiple steps of protein synthesis and disrupts GCN4 translational control in Saccharomyces cerevisiae (2011), Genetics, 187, 105-122.
[Chatterjee 2010] Chatterjee, S., Killiny, N., Almeida, R.P., Lindow, S.E. Role of cyclic di-GMP in Xylella fastidiosa biofilm formation, plant virulence, and insect transmission (2010), Mol. Plant Microbe Interact., 23, 1356-63.
[Franco 2012] Franco, T.M.; Rostirolla, D.C.; Ducati, R.G.; Lorenzini, D.M.; Basso, L.A.; Santos, D.S. Biochemical characterization of recombinant guaA-encoded guanosine monophosphate synthetase (EC 6.3.5.2) from Mycobacterium tuberculosis H37Rv strain (2012), Arch. Biochem. Biophys., 517, 1-11.
[Oliver 2013] Oliver, J.C.; Linger, R.S.; Chittur, S.V.; Davisson, V.J. Substrate activation and conformational dynamics of guanosine 5'-monophosphate synthetase (2013), Biochemistry, 52, 5225-5235.
[Ali 2012] Ali, R.; Kumar, S.; Balaram, H.; Sarma, S.P. 1H, 13C, 15N assignment and secondary structure determination of glutamine amido transferase subunit of gaunosine monophosphate synthetase from Methanocaldococcus jannaschii (2012), Biomol. NMR Assign., 6, 193-196.
[Welin 2013] Welin, M.; Lehtiö, L.; Johansson, A.; Flodin, S.; Nyman, T.; Trésaugues, L.; Hammarström, M.; Gräslund, S.; Nordlund, P. Substrate specificity and oligomerization of human GMP synthetase (2013), J. Mol. Biol., 425, 4323-4333.
[Oliver 2014] Oliver, J.C.; Gudihal, R.; Burgner, J.W.; Pedley, A.M.; Zwierko, A.T.; Davisson, V.J.; Linger, R.S. Conformational changes involving ammonia tunnel formation and allosteric control in GMP synthetase (2014), Arch. Biochem. Biophys., 545, 22-32 .